Curated chemical-gene interactions, Comparative Toxicogenomics Database
Organism: Mus musculus

The compound results in increased expression of mRNA:
- Cdkn1a, Hif1a, Trp53, Vegfa (PMID 24265542)

Interactions in context:
- [cobaltous chloride co-treated with the compound] results in increased expression of APAF1 mRNA (PMID 24265542)
- the compound promotes the reaction [cobaltous chloride results in increased expression of BAX mRNA] (PMID 24265542)
- the compound inhibits the reaction [3,5-dimethoxy-4'-hydroxystilbene results in decreased expression of BCL2 mRNA] (PMID 17135264)
- the compound inhibits the reaction [Quercetin results in decreased expression of BCL2 mRNA] (PMID 17135264)
- [cobaltous chloride co-treated with the compound] results in decreased expression of BCL2 mRNA (PMID 24265542)
- the compound inhibits the reaction [cobaltous chloride results in increased expression of CAR9 mRNA] (PMID 24265542)
- the compound promotes the reaction [cobaltous chloride results in increased expression of CDKN1A mRNA] (PMID 24265542)
- the compound inhibits the reaction [cobaltous chloride results in decreased expression of HIF1A protein] (PMID 24265542)
- the compound inhibits the reaction [cobaltous chloride results in increased expression of HIF1A protein] (PMID 24265542)
- the compound inhibits the reaction [Formaldehyde promotes the reaction [ovalbumin-alum results in increased expression of HIF1A mRNA]] (PMID 37105513)
- the compound inhibits the reaction [Formaldehyde promotes the reaction [ovalbumin-alum results in increased expression of HIF1A protein]] (PMID 37105513)
- the compound inhibits the reaction [Glucose results in increased expression of HIF1A protein] (PMID 21617913)
- [the compound results in decreased activity of HIF1A protein] results in decreased susceptibility to [Oxygen deficiency co-treated with Glucose deficiency] (PMID 23108914)
- cobaltous chloride inhibits the reaction [the compound results in increased expression of HIF1A mRNA] (PMID 24265542)
- the compound inhibits the reaction [Formaldehyde promotes the reaction [ovalbumin-alum results in increased expression of HK2 mRNA]] (PMID 37105513)
- the compound inhibits the reaction [Formaldehyde promotes the reaction [ovalbumin-alum results in increased expression of LDHA mRNA]] (PMID 37105513)
- the compound inhibits the reaction [Formaldehyde promotes the reaction [ovalbumin-alum results in increased expression of LDHA protein]] (PMID 37105513)
- the compound inhibits the reaction [Formaldehyde promotes the reaction [ovalbumin-alum results in increased expression of NOS2 mRNA]] (PMID 37105513)
- the compound inhibits the reaction [Formaldehyde promotes the reaction [ovalbumin-alum results in increased expression of NOS2 protein]] (PMID 37105513)
- the compound inhibits the reaction [Formaldehyde promotes the reaction [ovalbumin-alum results in increased expression of SLC2A1 mRNA]] (PMID 37105513)
- the compound promotes the reaction [cobaltous chloride results in increased expression of TRP53 mRNA] (PMID 24265542)
- the compound inhibits the reaction [Glucose results in increased expression of VEGFA protein] (PMID 21617913)

Effects on cell and tissue processes:
- [the compound co-treated with cobaltous chloride] results in increased apoptotic process, in Retina, Cell Line, Transformed (PMID 24265542)
- the compound promotes the reaction [cobaltous chloride results in decreased cell population proliferation], in Retina, Cell Line, Transformed (PMID 24265542)
- the compound promotes the reaction [Oxygen deficiency results in decreased cell population proliferation], in Retina, Cell Line, Transformed (PMID 24265542)
- the compound results in decreased cell population proliferation, in Retina, Cell Line, Transformed (PMID 24265542)
- the compound inhibits the reaction [Glucose affects regulation of membrane permeability], in Brain, Microvessels, Endothelial Cells, Cells, Cultured (PMID 21617913)

Compound: 3-(5'-hydroxymethyl-2'-furyl)-1-benzylindazole (MeSH C090937)
